# Serine/threonine-protein phosphatase 2A complex, B56 beta variant
Organism: Homo sapiens
Complex Portal accession: CPX-2574
Assembly: Heterotrimer

Serine/threonine protein phosphatase complex with a central rle in maintaining cellular homeostasis. PP2A-B56 has been associated with maintenance of sister chromatid cohesion, regulation of kinetochore-microtubule attachment and with chromosome biorientation. PP2A-B56b dephosphorylate AKT1 (P31749) at two residues (Thr-308 and Ser-473) thus regulating insulin signaling.

Properties: PP2A enzymes consist of heterotrimeric phosphatases comprise an elongated scaffolding “A” subunit, a catalytic “C” subunit, and a substrate-determining regulatory “B” subunit. The C subunit anchors at the C-terminal region of the A subunit, with its carboxyl-terminus sandwiched between the A and B subunits. The B subunit interacts with the N-terminal region of the A subunit.

Gene Ontology: protein phosphatase type 2A complex (GO:0000159); protein serine/threonine phosphatase activity (GO:0004722)

Components:
- PPP2R1A (Serine/threonine-protein phosphatase 2A 65 kDa regulatory subunit A alpha isoform, UniProt P30153), 1 copy
- PPP2CA (Serine/threonine-protein phosphatase 2A catalytic subunit alpha isoform, UniProt P67775), 1 copy
- PPP2R5B (Serine/threonine-protein phosphatase 2A 56 kDa regulatory subunit beta isoform, UniProt Q15173), 1 copy

EC: 3.1.3.16
Rhea reactions: RHEA:20629, RHEA:47004
Reactome: R-HSA-196206
Evidence: biological system reconstruction evidence based on paralogy evidence used in manual assertion (ECO:0005546)
References: PMID 27521959